Automatic matches of the figure's words to Homo sapiens gene names (unchecked): CASP9, CASP10, CASP12, CASP6, CASP14, CASP7, CASP1, IFNA1, CASP3, CASP2, CASP8, NFKB1, TNF, IL18, CASP5, CASP4

Caption: Oxidative Stress and PD pathobiology. Free radicals can arise as a result of glial cell activation, mitochondrial dysfunction, or protein aggregation. Increased microglial activation is attributable to increased neuronal cell death and cell debris including aggregated proteins. Microglial-derived NO and superoxide (•O−2) species react in extracellular spaces to form peroxynitrite (ONOO−). Peroxynitrite readily crosses cell membranes where it contributes to lipid peroxidation, DNA damage, and nitrotyrosine formation in α-syn and other cellular proteins. Damaged proteins are targeted to cellular proteosomes for degradation via the ubiquitin pathway. Excessive protein damage caused by oxidants and disruptions in the ubiquitin pathways may overload or inhibit protein degradation quality control measures leading to the accumulation of damaged proteins in cells. When reactive species exceed antioxidant defenses, oxidative stress is generated, destroying molecular structures, such as proteins, lipids, and DNA, causing irreversible and detrimental damage, neuronal cell injury and death. Adapted from Gao et al. (47). (For interpretation of the references to color in this figure legend, the reader is referred to the web version of this article at www.liebertonline.com/ars).
Paper: Innate and Adaptive Immunity for the Pathobiology of Parkinson's Disease. David K. Stone, et al. Antioxid Redox Signal. 2009 Sep;11(9):2151-2166. PMC2788126, F1
Pathway figure: Oxidative Stress and PD pathobiology
